MNXR148861: UDP-N-acetyl-D-glucosamine:O-glycosyl-glycoprotein (N-acetyl-D-glucosamine to -D-galactose of beta-D-galactosyl-1,3-(N-acetyl-D-glucosaminyl-1,6)-N-acetyl-D-galactosaminyl-R) beta-1,3-N-acetyl-D-glucosaminyltransferase

Reaction: UDP (MNXM1102128) + N-Acetyl-beta-D-glucosaminyl-1,3-beta-D-galactosyl-1,3-(N-acetyl-beta-D-glucosaminyl-1,6)-N-acetyl-D-galactosaminyl-R (MNXM736721) = UDP-N-acetyl-alpha-D-glucosamine (MNXM1104529) + beta-D-Galactosyl-1,3-(N-acetyl-beta-D-glucosaminyl-1,6)-N-acetyl-D- galactosaminyl-R (MNXM739584)
Not balanced or not checked.
EC numbers: 2.4.1.146 (beta-1,3-galactosyl-O-glycosyl-glycoprotein beta-1,3-N-acetylglucosaminyltransferase)

The same reaction in each source database:
- ModelSEED rxn11613 (UDP-N-acetyl-D-glucosamine:O-glycosyl-glycoprotein (N-acetyl-D-glucosamine to -D-galactose of beta-D-galactosyl-1,3-(N-acetyl-D-glucosaminyl-1,6)-N-acetyl-D-galactosaminyl-R) beta-1,3-N-acetyl-D-glucosaminyltransferase; R04636): UDP-N-acetylglucosamine + beta-D-Galactosyl-1,3-(N-acetyl-beta-D-glucosaminyl-1,6)-N-acetyl-D- galactosaminyl-R = UDP + N-Acetyl-beta-D-glucosaminyl-1,3-beta-D-galactosyl-1,3-(N-acetyl- beta-D-glucosaminyl-1,6)-N-acetyl-D-galactosaminyl-R
